# Amrubicin (USAN/INN)
KEGG drug D08854

[Properties]
Formula: C25H25NO9
Exact mass: 483.1529
Mol weight: 483.47

[Efficacy]
Antineoplastic, Topoisomerase II inhibitor

[Targets]
TOP2

[Class]
Antineoplastic
DG01682  Anthracycline antineoplastic
DG01529  Topoisomerase inhibitor
DG01527  Topoisomerase II inhibitor

[Classification]
Anatomical Therapeutic Chemical (ATC) classification > L ANTINEOPLASTIC AND IMMUNOMODULATING AGENTS > L01 ANTINEOPLASTIC AGENTS > L01D CYTOTOXIC ANTIBIOTICS AND RELATED SUBSTANCES > L01DB Anthracyclines and related substances > L01DB10 Amrubicin
Drug groups > Antineoplastic > DG01682  Anthracycline antineoplastic > DG00703  Amrubicin
Drug groups > Antineoplastic > DG01529  Topoisomerase inhibitor > DG01527  Topoisomerase II inhibitor > DG00703  Amrubicin
Target-based classification of drugs > Enzymes > Isomerases (EC5) > DNA topoisomerase > TOP2

[Comment]
Anthracycline
ATC code: L01DB10
Chemical structure group: DG00703
Product (DG00703): D07100<JP>

[Cross-references]
CAS: 110267-81-7
PubChem: 96025537
LigandBox: D08854
NIKKAJI: J361.794G
